Pathway figure: SARS-CoV-2 infects the host through angiotensin-converting enzyme (ACE) 2 receptors which are elevated in inflammatory conditions
Paper: Old friends meet a new foe. Tara J Cepon-Robins, et al. Evol Med Public Health. 2020 Oct 20 ;2020(1):234-248. PMC7665448, F2
Text mining of the figure suggests these Homo sapiens genes: CRP, IL33, CD4, ACE2

Caption: (A) SARS-CoV-2 infects the host through angiotensin-converting enzyme (ACE) 2 receptors which are elevated in inflammatory conditions. Infection triggers the TH1 response, which produces proinflammatory cytokines. When overproduced, TH1 cytokines trigger the hyperinflammatory TH17 response [, ]. These responses inhibit Treg cell differentiation, which is needed to suppress inflammatory cytokines. A cytokine storm occurs when proinflammatory cytokines proliferate uncontrollably. (B) The TH2 response to STHs suppresses inflammation through the production of anti-inflammatory and regulatory cytokines, as well as by balancing the TH1 pathway through the production of CD4+ T cells and Treg cells [, , ]. The TH17 response is less likely to be induced and the cytokine storm should not occur []. STHs are associated with reduction in inflammatory comorbidities [, ], further reducing likelihood of a cytokine storm and ACE2 receptor presence []. The TH2 response may also directly reduce ACE2 receptor presence [, ]
